A human disease entry

Genes:
* TBX4 (T-box transcription factor 4)

The disease described above: Amelia with pelvic and pulmonary hypoplasia syndrome
KEGG disease H03079
Category: Congenital malformation

Amelia with pelvic and pulmonary hypoplasia syndrome (PAPPAS) is a rare autosomal recessive lethal embryonic syndrome. Affected fetuses display absent hindlimbs with pelvic and pulmonary hypoplasia. It has been reported that germline homozygous loss-of-function mutations in the T-box transcription factor 4 (TBX4) gene cause this syndrome. Studies in animal models have revealed the importance of TBX4 in hindlimb development.

Classification:
* Human diseases in ICD-11 classification > 20 Developmental anomalies > Multiple developmental anomalies or syndromes > LD2F  Syndromes with multiple structural anomalies, without predominant body system involvement

Cross-references:
* ICD-11: LD2F.Y
* MeSH: C563338
* OMIM: 601360

References:
* Bermejo-Sanchez E et al. Amelia: a multi-center descriptive epidemiologic study in a large dataset from the International Clearinghouse for Birth Defects Surveillance and Research, and  overview of the literature. Am J Med Genet C Semin Med Genet 157C:288-304 (2011) doi:10.1002/ajmg.c.30319
* Kariminejad A et al. Homozygous Null TBX4 Mutations Lead to Posterior Amelia with Pelvic and Pulmonary Hypoplasia. Am J Hum Genet 105:1294-1301 (2019) doi:10.1016/j.ajhg.2019.10.013
